L-leucyl-L-proline (cpd38993) in ModelSEED biochemistry

formula C11H20N2O3, charge 0; SMILES CC(C)C[C@H]([NH3+])C(=O)N1CCC[C@H]1C(=O)[O-]; InChIKey VTJUNIYRYIAIHF-IUCAKERBSA-N

Synonyms: (2S)-1-[(2S)-2-azaniumyl-4-methylpentanoyl]pyrrolidine-2-carboxylate; L-Leu-L-Pro zwitterion; L-leucyl-L-proline dipeptide; L-leucyl-L-proline zwitterion; LP zwitterion; Leu-Pro; leucylproline; leucylproline zwitterion

MetaCyc CPD-23025; ChEBI 155847

Formed in:
- H+ [outside] + L-leucyl-L-proline [outside] <=> H+ [inside] + L-leucyl-L-proline [inside] (rxn55681)